Relations of Homo sapiens AJUBA in PhosphoSitePlus, through Pathway Commons

AJUBA has its phosphorylation controlled by CDK1 [PMID 16964243, 18212344, 18669648, 18691976, 19664994, 19664995 and 17 more]; PINK1 [PMID 20068231, 21712546, 25159151, 34706234].
AJUBA has its state changed by CDK1 [PMID 13678582, 16964243, 18212344, 18669648, 18691976, 19664994 and 18 more].